MNXR198303: deoxyuridine:orthophosphate 2-deoxy-D-ribosyltransferase

Reaction: 2-deoxy-alpha-D-ribose 1-phosphate (MNXM1108138) + Uracil (MNXM1368457) = 2'-deoxyuridine (MNXM492) + phosphate (MNXM9)
Mass and charge balanced.
Compounds:
- 2-deoxy-alpha-D-ribose 1-phosphate (MNXM1108138; chebi:57259), C5H9O7P, charge -2, SMILES O=P([O-])([O-])O[C@@H]1C[C@H](O)[C@@H](CO)O1
- Uracil (MNXM1368457; seedM:cpd00092), C4H4N2O2, charge 0, SMILES O=C1CC=NC(=O)N1
- 2'-deoxyuridine (MNXM492; chebi:16450), C9H12N2O5, charge 0, SMILES O=C1C=CN([C@H]2C[C@H](O)[C@@H](CO)O2)C(=O)N1
- phosphate (MNXM9; chebi:43474), HO4P, charge -2, SMILES [H]OP(=O)([O-])[O-]
EC numbers: 2.4.2.1 (purine-nucleoside phosphorylase); 2.4.2.23 (Transferred entry: 2.4.2.2, 2.4.2.3 and 2.4.2.4); 2.4.2.3 (uridine phosphorylase); 2.4.2.4 (thymidine phosphorylase)

The same reaction in each source database:
- ModelSEED rxn01799 (deoxyuridine:orthophosphate 2-deoxy-D-ribosyltransferase; 2'-deoxyuridine:phosphate 2-deoxy-alpha-D-ribosyltransferase; R02484; deoxyuridine phosphorylase; deoxyuridine:orthophosphate ribosyltransferase; deoxyuridinephosphorylase; purine-nucleoside phosphatase (deoxyuridine)): Phosphate + Deoxyuridine = Uracil + deoxyribose-1-phosphate
- ModelSEED rxn27423 (URA-PHOSPH-RXN.c): Phosphate + Deoxyuridine = Uracil + DEOXY-RIBOSE-1P
